Type: chemical
Organism: Homo sapiens

Targets:
[this chemical] down-regulates CCNA2 by chemical inhibition. Other
[this chemical] down-regulates CCNB1 by chemical inhibition. Other
[this chemical] down-regulates CCNE1 by chemical inhibition. Other
[this chemical] down-regulates CDK1 by chemical inhibition. Other
[this chemical] down-regulates CDK2 by chemical inhibition. Other
[this chemical] down-regulates CDK5 by chemical inhibition. Other
[this chemical] down-regulates TP53 by chemical inhibition. Other

Regulator: seliciclib
Identifier: CHEBI:45307